Organism: Homo sapiens

Regulation collected from pathway and interaction resources:
- GLI1 (Transcription activator GLI1) induces transcription of [this gene product] [TFactS; PMID 19095649]
- Binding partners, no direction known: TMEM79 [HuRI, IntAct; PMID 25416956, 31515488]

Intercellular roles and location: intracellular, transmembrane, transmembrane predicted

Target: TNMD
Identifier: Q9H2S6
Protein name: Tenomodulin